Pathway figure: Connecting Metabolic Rewiring With Phenotype Switching in Melanoma
Paper: Connecting Metabolic Rewiring With Phenotype Switching in Melanoma. Paola Falletta, et al. Front Cell Dev Biol. 2022;10:930250. PMC9334657, F2
Automatic matches of the figure's words to Homo sapiens gene names (unchecked): MITF, SCD, CD36, ACSL3, FAS

Caption: Metabolic features and routes towards invasion and metastasis. Melanomas, subjected to microenvironment-driven non-genetic heterogeneity, are composed of several cell subsets, which express different levels of MITF and display specific metabolic features that provide a distinct identity. Eventually, as a consequence of such a reversible identity and as a first step of the metastatic process, some cells acquire invasive capacity and escape from the primary tumor. Migrating cells can adapt to the extrinsic insults affecting them. FA metabolism may provide melanoma cells with survival advantages that facilitate the metastatic process. The main dynamic microenvironmental cues that lead to melanoma phenotypic changes are nutrients, drugs, and inflammatory signals (not represented in the figure). Melanoma cells respond to changes in these parameters adapting their metabolism, at least in part, through the activation of the ISR. The ISR works in melanoma as a microenvironment-sensing pathway that modulates cell phenotype and metabolic activity, alone or in coordination with other key nutrient sensing pathways, like mTORC1.
